Drug: Flubanilate hydrochloride (USAN)
KEGG drug D04199

Properties:
- Formula: C14H19F3N2O2. HCl
- Exact mass: 340.1165
- Mol weight: 340.77

Efficacy:
- Stimulant (central)

Cross-references:
- CAS: 967-48-6
- PubChem: 47206145
- LigandBox: D04199
- NIKKAJI: J244.820C
